pom1
Schizosaccharomyces pombe, Gene Ontology annotations (PomBase)

Regulator gene: SPAC2F7.03c, DYRK family cell polarity protein kinase Pom1

Targets (9):
- cdr2 (SPAC57A10.02), serine/threonine protein kinase Cdr2: target of protein serine/threonine kinase activity, experiment, during or as part of negative regulation of G2/M transition of mitotic cell cycle, PMID 19474789; target of protein serine/threonine kinase activity, mutant phenotype, during or as part of negative regulation of G2/M transition of mitotic cell cycle, PMID 19474792; target of protein serine/threonine kinase activity, mutant phenotype, PMID 19474792; target of protein serine/threonine kinase activity, direct assay, during or as part of negative regulation of G2/M transition of mitotic cell cycle, PMID 24316795; target of protein serine/threonine kinase activity, direct assay, during or as part of negative regulation of G2/M transition of mitotic cell cycle, PMID 24508166
- pom1 (SPAC2F7.03c), DYRK family cell polarity protein kinase Pom1: target of protein serine/threonine kinase activity, direct assay, PMID 21703453; target of protein serine/threonine kinase activity, direct assay, during or as part of negative regulation of protein localization to plasma membrane, PMID 26150232
- syt22 (SPAC11E3.11c), guanyl-nucleotide exchange factor: target of protein serine/threonine kinase activity, direct assay, PMID 25720772
- tea4 (SPBC1706.01), tip elongation aberrant protein Tea4: target of protein serine/threonine kinase activity, direct assay, PMID 25720772
- rga7 (SPBC23G7.08c), Rho-type GTPase-activating protein Rga7: target of protein serine/threonine kinase activity, direct assay, PMID 25720772
- mod5 (SPBC530.04), Tea1-anchoring protein Mod5: target of protein serine/threonine kinase activity, direct assay, PMID 25720772
- pal1 (SPCP1E11.04c), protein Pal1: target of protein serine/threonine kinase activity, direct assay, PMID 25720772
- cdc15 (SPAC20G8.05c), F-BAR domain protein Cdc15: target of protein serine/threonine kinase activity, experiment, PMID 29249658; target of protein serine/threonine kinase activity, direct assay, during or as part of negative regulation of mitotic actomyosin contractile ring assembly, PMID 32101481; target of protein serine/threonine kinase activity, direct assay, during or as part of negative regulation of mitotic actomyosin contractile ring assembly, PMID 36749320
- cyk3 (SPAC9G1.06c), cytokinesis protein Cyk3: target of protein serine/threonine kinase activity, experiment, PMID 29249658
